Organism: Homo sapiens
Source: miRTarBase
Content: experimentally tested microRNA to target interactions; genes are those of the organism named

Repressed targets with strong evidence (18):
- BCL2L11 (BCL2 like 11): Flow, Immunoblot, Luciferase reporter assay, Microarray, qRT-PCR, Western blot (site GAGCCAAAUGUCUGUGUGCAAUU, GAGCCAAAUGUCUGUCGCGCCGG); PAR-CLIP, HITS-CLIP, Flow, Immunoblot, Luciferase reporter assay, Microarray, qRT-PCR, Western blot; PMID 24805821, 32380791
- CASP3 (caspase 3): Flow, Immunoblot, Luciferase reporter assay, Microarray, qRT-PCR, Western blot (site UAAAAAUGGAUGCUGGAUACUGGUGCAGU, UAAAAAUGGAUGCUGGAUACUGCGCGCCG); PMID 24805821
- CDKN1A (cyclin dependent kinase inhibitor 1A): qRT-PCR, Luciferase reporter assay, Western blot; PMID 20190813
- CREB1 (cAMP responsive element binding protein 1): Luciferase reporter assay; PMID 26796749
- DUSP10 (dual specificity phosphatase 10): Luciferase reporter assay, Western blotting, qRT-PCR, Flow cytometry; PMID 33208005
- E2F3 (E2F transcription factor 3): Luciferase reporter assay, Western blotting, qRT-PCR, Flow cytometry (site AGCAAGUGAGAAAAUGUGCAAUC); PMID 37283793
- FBXW7 (F-box and WD repeat domain containing 7): Luciferase reporter assay, qRT-PCR, Western blot; PMID 27167197
- GAP43 (growth associated protein 43): Immunohistochemistry, Luciferase reporter assay, qRT-PCR, Western blot; PMID 27495233
- HIVEP1 (HIVEP zinc finger 1): GFP reporter assay, qRT-PCR, Western blot (site AUGUCUACCUAUGGCACGUUAA); PMID 23975832
- IFITM1 (interferon induced transmembrane protein 1): Luciferase reporter assay, Western blotting, qRT-PCR, Immunohistochemistry (IHC) (site cuuugcacuccACUGUGCAAUg); PMID 37746648
- NOTCH1 (notch receptor 1): Luciferase reporter assay, qRT-PCR, Western blot (site 5'UUUUGUUAACUGAUUUUGCAAUAA3', 5'UUUUGUUAACUGAUUAAAAAAAA3'); PMID 26709677
- PDPN (podoplanin): Luciferase reporter assay (site auagcaccagcauuuugcaauu, gucaugauggcgguugugcaauu); PMID 23246488
- PEAK1 (pseudopodium enriched atypical kinase 1): Luciferase reporter assay, Western blotting, qRT-PCR (site CUUCUAUGGAUAUGUGUGCAAUU); PMID 33742335
- PTEN (phosphatase and tensin homolog): Luciferase reporter assay, Western blotting, qRT-PCR (site GTTCTAGAAATTTTGTGCAATA); PMID 32380791
- REG4 (regenerating family member 4): B-globin reporter assay, Immunoblot, Luciferase reporter assay, qRT-PCR; PMID 26387746
- S1PR1 (sphingosine-1-phosphate receptor 1): Luciferase reporter assay, qRT-PCR, Western blot (site UUAGUAUGGUUUUCAGUGCAAUU); PMID 24631531
- SNAI2 (snail family transcriptional repressor 2): Luciferase reporter assay, Western blotting, Microarray, Immunoprecipitaion (IP), Immunohistochemistry (IHC), qRT-PCR; PMID 31749661
- SOX4 (SRY-box transcription factor 4): Luciferase reporter assay (site GAAGGCUUUAAAACUGGUGCAAUU, UUUGCCAUCCAUCCUGUGCAAUA); PMID 27084453

Weak evidence from CLASH, PMID 23622248 (3):
- EIF2S2 (eukaryotic translation initiation factor 2 subunit beta)
- EFTUD2 (elongation factor Tu GTP binding domain containing 2)
- SNRPD3 (small nuclear ribonucleoprotein D3 polypeptide)

Weak evidence from HITS-CLIP, PMID 19536157 (7):
- MUC21 (mucin 21, cell surface associated)
- MED7 (mediator complex subunit 7)
- OSMR (oncostatin M receptor)
- MRPS16 (mitochondrial ribosomal protein S16)
- SHE (Src homology 2 domain containing E)
- PER2 (period circadian regulator 2)
- G2E3 (G2/M-phase specific E3 ubiquitin protein ligase)

Weak evidence from HITS-CLIP, PMID 21572407 (1):
PPP1R3D

Weak evidence from HITS-CLIP, PMID 23313552 (9):
AGMAT DAND5 GATAD2B LAX1 MCF2L2 NARF PLXNA3 PNO1 ZNF267

Weak evidence from HITS-CLIP, PMID 23706177 (3):
RBM28, EIF4EBP1, PRXL2C

Weak evidence from HITS-CLIP, PMID 23824327 (15):
- ALG14 (ALG14 UDP-N-acetylglucosaminyltransferase subunit)
- CCDC171 (coiled-coil domain containing 171)
- CFAP263 (cilia and flagella associated protein 263)
- ENTHD1 (ENTH domain containing 1)
- ESRP1 (epithelial splicing regulatory protein 1)
- FASLG (Fas ligand)
- FKBP9 (FKBP prolyl isomerase 9)
- ORAI2 (ORAI calcium release-activated calcium modulator 2)
- OTUD7B (OTU deubiquitinase 7B)
- PELP1 (proline, glutamate and leucine rich protein 1)
- POLQ (DNA polymerase theta)
- RBM27 (RNA binding motif protein 27)
- SH2B3 (SH2B adaptor protein 3)
- YIPF4 (Yip1 domain family member 4)
- ZDHHC5 (zDHHC palmitoyltransferase 5)

Weak evidence from HITS-CLIP, PMID 27418678 (2):
- TRMT2B (tRNA methyltransferase 2B)
- ACTC1 (actin alpha cardiac muscle 1)

Weak evidence from HITS-CLIP, PMID 28735896 (1):
- UQCRFS1 (ubiquinol-cytochrome c reductase, Rieske iron-sulfur polypeptide 1)

Weak evidence from Immunoblot, Microarray, qRT-PCR, PMID 23389829 (1):
- USP28 (ubiquitin specific peptidase 28)

Weak evidence from PAR-CLIP, HITS-CLIP, PMID 21572407 (1):
LONRF3

Weak evidence from PAR-CLIP, PMID 20371350 (20):
- CPEB3 (cytoplasmic polyadenylation element binding protein 3)
- TMEM41A (transmembrane protein 41A)
- TLR3 (toll like receptor 3)
- RNF44 (ring finger protein 44)
- C11orf24 (chromosome 11 open reading frame 24)
- BMAL2 (basic helix-loop-helix ARNT like 2)
- ATOX1 (antioxidant 1 copper chaperone)
- PRRC2B (proline rich coiled-coil 2B)
- C5orf24 (chromosome 5 open reading frame 24)
- REV3L (REV3 like, DNA directed polymerase zeta catalytic subunit)
- GPBP1L1 (GC-rich promoter binding protein 1 like 1)
- TEF (TEF transcription factor, PAR bZIP family member)
- GNAQ (G protein subunit alpha q)
- RNF4 (ring finger protein 4)
- NF2 (NF2, moesin-ezrin-radixin like (MERLIN) tumor suppressor)
- FMN1 (formin 1)
- SRFBP1 (serum response factor binding protein 1)
- BAK1 (BCL2 antagonist/killer 1)
- HOXA13 (homeobox A13)
- ZNF277 (zinc finger protein 277)

Weak evidence from PAR-CLIP, PMID 21572407 (72):
NUP43, ZFYVE21, PMEPA1, LHFPL2, KIAA1958, ZNF695, GEMIN2, CLN8, ELOA, TRIM36, SPRYD4, ARF1, SPCS3, REL, MAP2K4, AP5Z1, CIDEC, GTF2E1, FNIP1, MYZAP, PDZD8, KIF5B, ZSCAN12, SMU1, CNNM4,
ZNF75A, ZNF598, PAIP1, GATA6, NFYB, NPY4R, ZNF417, AKAP10, TBC1D8, AURKA, CNEP1R1, AEN, SZRD1, UCK2, MYLIP, RAB3D, BMPR1A, TOR4A, WDR81, EXOC5, AGBL5, SMARCA5, KLHL27, PRRG4, PPP1R37,
ZNF460, PTGR3, SLX4, SESN3, MRO, LETM1, VPS4B, HOXC8, PGAM4, NUCKS1, PAX9, MED19, BLTP3A, NUFIP2, CDK5R1, MED29, PIP5K1C, KLHDC10, CLTA, HMGA2, VMA21, PHLPP2

Weak evidence from PAR-CLIP, PMID 22012620 (19):
SLC7A11 GULP1 PTAR1 EIF4EBP2 GFPT2 ANP32E GOLGA3 SLC39A14 SOX11 WASL ZNF24 GALNT7 TOB1 CCSER2 ERGIC2 ZFC3H1 LCOR GRAMD4 ZNF772

Weak evidence from PAR-CLIP, PMID 22100165 (3):
- FOXN2 (forkhead box N2)
- PPIC (peptidylprolyl isomerase C)
- FKBP1A (FKBP prolyl isomerase 1A)

Weak evidence from PAR-CLIP, PMID 22291592 (1):
UBXN4

Weak evidence from PAR-CLIP, PMID 23446348 (45):
CTDSPL, ZNF354B, ZNF264, KLHL15, ARID1B, XKR7, TENT4A, CNIH1, GID4, TRAM2, BCAT1, SLC25A36, CPEB4, EID2B, TULP4, INCENP, GOLGA8J, NRAS, TPPP, DDIT4, GOLGA8B, DDX3X, MAP1B, C1orf35, PAWR,
ZFP62, ZIC5, DUSP5, GOLGA8IP, RSBN1, COX20, TMF1, ZNF134, CNOT2, PURG, PCMTD1, MOAP1, GTF2A1, NIBAN1, SERTAD3, ASGR2, IRGQ, BMP8A, SLC25A32, RPL9

Weak evidence from PAR-CLIP, PMID 23592263 (43):
GM2A, PTGES2, TOR1B, POFUT4, H3-3B, PARD6B, CYP2C19, TNFRSF13C, ITPR1, CEP20, CDC5L, CASKIN1, MRPS21, GOLGA8A, IL6ST, ATF7IP, TXLNA, PLEKHA1, DNAJB9, BAZ2B, ZC3HAV1L, MKNK2, RBFOX2, MCOLN2, INSIG1,
EDEM1, ZBTB8B, H3-5, MFF, EIF1, TAF8, ZNRF3, KIAA1586, SNRPD1, SLC33A1, TWF1, OPA3, MDM2, CNOT4, NLRP9, DDI2, FGF2, TMEM239

Weak evidence from PAR-CLIP, PMID 24398324 (10):
ABCF2 BCL11B BLTP1 BTG2 CIC ITPRID2 RRN3 SLC12A5 UBE2Z ZDHHC21

Weak evidence from PAR-CLIP, PMID 26701625 (29):
- AMD1 (adenosylmethionine decarboxylase 1)
- AP3S2 (adaptor related protein complex 3 subunit sigma 2)
- ARPIN-AP3S2 (ARPIN-AP3S2 readthrough)
- BPTF (bromodomain PHD finger transcription factor)
- C17orf75 (chromosome 17 open reading frame 75)
- CAPZB (capping actin protein of muscle Z-line subunit beta)
- CCNB1 (cyclin B1)
- CD180 (CD180 molecule)
- CD226 (CD226 molecule)
- CHST1 (carbohydrate sulfotransferase 1)
- CYTH2 (cytohesin 2)
- DUS2 (dihydrouridine synthase 2)
- F11R (F11 receptor)
- GUF1 (GTP binding elongation factor GUF1)
- HP1BP3 (heterochromatin protein 1 binding protein 3)
- ITGB8 (integrin subunit beta 8)
- KCNC4 (potassium voltage-gated channel subfamily C member 4)
- LILRA2 (leukocyte immunoglobulin like receptor A2)
- MTMR10 (myotubularin related protein 10)
- NUGGC (nuclear GTPase, germinal center associated)
- PIK3CD (phosphatidylinositol-4,5-bisphosphate 3-kinase catalytic subunit delta)
- PRPS1 (phosphoribosyl pyrophosphate synthetase 1)
- RAD51 (RAD51 recombinase)
- RBPJ (recombination signal binding protein for immunoglobulin kappa J region)
- SUPT7L (SPT7 like, STAGA complex subunit gamma)
- TIRAP (TIR domain containing adaptor protein)
- TSPAN31 (tetraspanin 31)
- ZNF317 (zinc finger protein 317)
- ZNF850 (zinc finger protein 850)

Weak evidence from PAR-CLIP, PMID 27292025 (42):
C1GALT1C1, PGPEP1, ARGFX, ZDHHC24, TXNDC15, GGCX, STAT2, SASH1, NKAP, UGDH, CAD, GCNT3, RPL24, CYRIA, RANBP6, TMEM44, EIF5A2, ZNF383, FBXW2, PKNOX1, ZNF157, TMEM33, OR2A4, RLIM, RPL23,
TANK, APOBEC3F, TMEM184B, B4GALT7, DYNC1LI2, CYP20A1, RBMS2, ZBTB34, CARD6, TATDN3, PCBD2, NCAPG2, DENND2C, VHLL, SPATS2L, ZNF607, FLCN

Weak evidence from qRT-PCR, PMID 23806264 (2):
- ADAM15 (ADAM metallopeptidase domain 15)
- MYO1B (myosin IB)

microRNA: hsa-miR-363-3p
